ROCK2: innate immunity interactions
Curated in InnateDB. Organism: Homo sapiens.

- ROCK2 interacts with STAU1 (physical association). tandem affinity purification, epithelial cell, embryonic kidney cell line, PMID 16049941